A KEGG ortholog group

## Functional classification
* KEGG Orthology (KO) > Brite Hierarchies > Protein families: metabolism > Peptidases and inhibitors
* KEGG Orthology (KO) > Brite Hierarchies > Protein families: genetic information processing > Ubiquitin system
* Peptidases and inhibitors > Cysteine peptidases > Family C97
* Ubiquitin system > Deubiquitinating enzyme (DUB) > UBL-specific proteases (ULPs)

The ortholog described above: desumoylating isopeptidase 1
KEGG ortholog K22762
Symbol: DESI1, PPPDE2
EC: 3.4.-.-

## Genes in model organisms
* Homo sapiens (human): DESI1
* Mus musculus (house mouse): Desi1
* Drosophila melanogaster (fruit fly): CG6972
* Arabidopsis thaliana (thale cress): AT3G07090
* Rattus norvegicus (rat): Desi1
* Danio rerio (zebrafish): desi1a, desi1b
* Oryza sativa japonica (Japanese rice): 4331115, 4348873

## References
* Shin EJ et al. DeSUMOylating isopeptidase: a second class of SUMO protease. EMBO Rep 13:339-46 (2012) doi:10.1038/embor.2012.3
